Reaction: nitrite + an electron-transfer quinone + H2O = an electron-transfer quinol + nitrate
Mass and charge balanced.
Compounds:
- nitrite (MNXM107; chebi:16301), NO2, charge -1, SMILES O=N[O-]
- an electron-transfer quinone (MNXM2824; metacycM:ETR-Quinones), C6O2*4, charge 0, SMILES [*]C1=C([*])C(=O)C([*])=C([*])C1=O
- H2O (WATER; mnx:WATER), H2O, charge 0, SMILES [H]O[H]
- an electron-transfer quinol (MNXM162252; metacycM:ETR-Quinols), C6H2O2*4, charge 0, SMILES [*]C1=C([*])C(O)=C([*])C([*])=C1O
- nitrate (MNXM732398; chebi:17632), NO3, charge -1, SMILES O=[N+]([O-])[O-]

The same reaction in each source database:
- ModelSEED: H+ + Nitrate + ETR-Quinols = H2O + Nitrite + ETR-Quinones

Names: NarA; NarGHI; NarZ; RXN-11236.c; dissimilatory nitrate reductase; nitrate reductase (quinone); nitrate reductase A; nitrate reductase Z; nitrite:quinone oxidoreductase; quinol-nitrate oxidoreductase; quinol/nitrate oxidoreductase; quinol:nitrate oxidoreductase
EC numbers: 1.7.5.1 (nitrate reductase (quinone))
Source identifiers: ModelSEED rxn21509
MetaNetX MNXR196587
